# Eif2ak4

Organism: Mus musculus
Source: iPTMnet
Note: the organism is that of the substrates

Substrates (phosphorylation sites) (1):
- Eif2ak4 (eukaryotic translation initiation factor 2 alpha kinase 4): T898 (UniProt); PMID 12176355
